Atrazine (part 1 of 3)
Rattus norvegicus, Comparative Toxicogenomics Database, MeSH D001280

Atrazine affects the methylation of gene:
- 6430548M08Rikl, Abcc12, Abcc4, Abcc9, Ablim1, Abr, Abtb3, Acan, Acoxl, Acta1, Actn1, Adam24, Adamtsl2, Adcy2, Adcyap1r1, Add2, Adgrb2, Adgrv1, Adk, Adrb3, Aff3, Afg1l, Agtpbp1, Ahdc1, Ahi1, Ajap1, Ak7, Ak9, Akap6, Akap7, Alcam, Aldh3a2, Alx4, Amd1, Anapc10, Andpro, Angpt1, Angpt4, Ankdd1b, Ankfy1, Ankrd22, Ano1, Ano2, Ano4, Anp32a, Antxr2, Antxrl1, Anxa2, Ap1b1, Apbb2, Apcdd1l, Apod, Appl2, Arhgap10, Arhgap15, Arhgap22, Arhgap35, Arhgap44, Arhgef10, Arhgef28, Arid5a, Arl15, Armh3, Asip, Ass1, Atad1, Atp10a, Atp12a, Atp2b2, Atp4b, Atp8a2, Atp9a, Bach2, Bbs9, Bcas1, Bcas3, Bcl11b, Bdh1, Bend6, Bicc1, Blm, Bmp5, Bmper, Bnc2, Boc, Bpifc, Btf3l8, Btnl7, Bzw2, C5ar2, C7, Cacna1c, Cacna1h, Cacna2d2, Cacng1, Cadm3, Cadps, Calcoco1, Calr3, Camk1d, Camsap2, Camta1, Card11, Casz1, Cavin1, Ccdc148, Ccdc60, Ccdc85c, Ccdc88c, Ccdc93, Ccm2l, Ccnb3, Ccser1, Cd1d1, Cd6, Cdc42bpa, Cdc42bpb, Cdh1, Cdh12, Cdh18, Cdh8, Cdk6, Cdr2l, Celf4, Celsr1, Cep152, Cfap20, Cfap43, Cfap54, Cfap61, Cfap77, Chd7, Chd8, Chmp4b, Chrm3, Chst10, Chst9, Ckap4, Clec4b2, Clip1, Clip4, Clmn, Clstn2, Cnbd1, Cndp2, Cntln, Cntnap2, Cntnap3, Cntnap5c, Cobll1 (PMID 35440735)
- Col13a1, Col18a1, Col25a1, Col28a1, Col2a1, Colgalt2, Cops2, Coro2b, Cox10, Cpa4, Cpne4, Cpz, Cracd, Cracr2a, Crim1, Crispld1, Cryl1, Csf2rb, Csgalnact1, Csmd2, Ctif, Ctnna3, Cux2, Cybrd1, Cyp1a2, Cyp2b1, Cyp2b3, Dab1, Dab2ip, Dapk1, Dbx2, Dcc, Dcn, Ddc, Ddit4l, Ddx10, Dennd3, Dera, Dgkd, Dgki, Dhx34, Dip2b, Diras2, Dis3l2, Dlec1, Dlg2, Dlg4, Dmd, Dnaaf10, Dnah7, Dnah9, Dnajb6, Dock3, Dock6, Dok7, Dpp6, Dpyd, Dsc1, Dscam, Dscaml1, Dusp8, Dysf, E2f7, E2f8, Ebf3, Eepd1, Efcab5, Efr3b, Egfem1, Egflam, Ehbp1, Elovl2, Eml1, Enc1, Enpp1, Ep400, Epb41l1, Epha3, Ephb3, Epyc, Ercc6, Ercc6l2, Etv6, Eva1c, Evpl, F13a1, Fam13a, Fam13c, Fam171a1, Fam20c, Fam43a, Fam78b, Far2, Fat1, Fat3, Fbrsl1, Fbxo33, Fbxo34, Fhip1a, Fkbp9, Fktn, Foxn1, Fras1, Frg2, Frmd4a, Frmd4b, Frmd5, Frrs1l, Fry, Fryl, Fsip2l1, Gab1, Gabra2, Gadl1, Galnt16, Galnt17, Galnt2, Galnt5, Galr1, Gata4, Gck, Gfi1, Gfra1, Glcci1, Glipr2, Glra1, Glra3, Gltp, Glul, Gna13, Gnaq, Gng2, Gng4, Gpc5, Gpr101, Gprc5a, Gramd1b, Gramd4, Grhl2, Grid2, Grifin, Grik3, Grik4, Grin3a, Grm8, Gse1, Gtf2i, Gucy1a2, Gulp1, Gypc (PMID 35440735)
- Hbe1, Hcn1, Heatr5a, Hexb, Hivep1, Hivep3, Hmcn2, Homer2, Hpn, Hs6st3, Hsd17b13, Hspd1-ps13, Hyou1, Ifnlr1, Ift27, Igf2bp2, Igll1, Igsf21, Igsf9b, Il1rap, Il1rapl2, Il1rl1, Immp2l, Inip, Inpp4a, Inpp5f, Insrr, Ints4, Iqgap3, Iqsec1, Irf8, Irx4, Itga11, Itga8, Itgam, Itgb2, Itpr2, Itpr3, Jag1, Jag2, Jakmip2, Jazf1, Kazn, Kcnab1, Kcne4, Kcnj12, Kcnj4, Kcnq1, Kcnt1, Kctd1, Kiaa1671, Kiaa2012, Kif26a, Kirrel1, Klhdc1, Kmt2d, Kntc1, Krt23, Ktn1, L3mbtl1, L3mbtl3, Lars1, Lct, Lef1, Lifr, Limd1, Lingo1, Lmx1b, Lnc012, Lnc215, Loxhd1, Lrba, Lrif1, Lrp1b, Lrrc20, Lrrc30, Lrrc37a, Lrrc4c, Lrriq3, Ly6i, Ly75, Lyn, Lypd6, Lyst, Maco1, Macrod2, Macroh2a1, Maml3, Man1c1, Mast4, Matn2, Mcat, Mcf2l, Mdfi, Mdga1, Saxo6, Mecp2, Med23, Met, Metap1d, Metap2-ps1, Mgat4d, Mgat5, Miat, Mical3, Mid1, Mir370, Mknk2, Morc1, Mrc2, Mroh2a, Mrpl3, Mrps33, Msra, Mta3, Mtpap, Mtus1, Muc17, Muc5b, Mvb12b, Mx2, Myct1, Myh10, Myo16, Myo1a, Myo3a, Myo5c, Myom2, Myt1, N4bp2, Naaladl2, Nalcn, Nalf1, Nav1, Nck2, Nckap5, Ncor2, Ndst1, Ndst3, Ndufs5-ps1, Neb, Necab1, Nek10, Nfasc, Nfat5, Nipsnap2, Nkd1, Nmnat3, Nos1, Npas2 (PMID 35440735)
- Npas3, Nppc, Nptn, Nr3c2, Nrxn2, Ntm, Nuf2, Nvl, Odad1, Ofcc1, Olfm3, Olr1758-ps, Olr193, Oosp1, Oprm1, Or10h1, Or13c9, Or13j1, Or1e28, Or2j5-ps1, Or4d11, Or6c35, Or6c8, Or6f2, Or7d11c, Osbpl10, Osbpl3, Ostc, Otud7a, P2rx7, P4ha2, Pacrg, Pak4, Pak6, Palld, Papln, Papolg, Pard3b, Pbx1, Pcbp3, Pcgf5, Pcsk6, Pde2a, Pde6h, Pdlim7, Pdss2, Pdzd2, Pebp4, Peli2, Per2, Pex14, Pgm1, Pgr, Phf20l1, Phkb, Phldb2, Pick1, Pitpnm2, Pkd1l1, Pkd2l1, Pkp1, Pla2g12a, Plbd1, Plec, Plppr4, Plxna1, Pno1-ps1, Pnpla6, Polr1d, Popdc2, Ppard, Ppef1, Ppif, Ppil1, Ppp1r14c, Ppp1r7, Ppp2r2c, Prdm6, Prep, Prex1, Prickle2, Prima1, Prkcb, Prkcd, Prkce, Prkcz, Prkd1, Prkg1, Prkx, Prl, Prl5a2, Prmt3, Psd2, Pth2r, Ptk2, Ptk7, Ptpn1, Ptpn14, Ptprf, Pvt1, Pxylp1, Rab4a, Rad51b, Ralb, Ralyl, Ramp3, Ranbp3l, Rasal2, Rasgrp1, Rbfox1, Rbfox3, Rbm20, Rbm47, Rcsd1, Reg4, Rel, Rere, Rerg, Ret, RGD1563049, Rgs6, Rgs8, Rhbdd1, Rhoj, Rhoq, Ribc2, Rims3, Rin3, Rit2, Rnf217, Rnf43, Robo1, Ror1, Ror2, Rpl38, Rps14-ps2, Rps6kc1, Rreb1, Rsph14, Rsph3, Rtl4, Rtn4r, Rubcn, Ryr1, S100a9, Sag, Samd4a, Scd4, Scnn1g, Scube1 (PMID 35440735)
- Sdr42e1, Sema3a, Sema3e, Sergef, Serpinb7, Serpinb8, Setx, Sfrp1, Sgsm1, Sh3bp4, Sh3kbp1, Shank2, Shcbp1, Shf, Shisa9, Shtn1, Siglecf, Sik3, Sin3b, Sipa1l2, Skic3, Slain2, Slamf7, Slc12a7, Slc22a23, Slc22a4, Slc25a13, Slc25a17, Slc25a30, Slc2a2, Slc38a1, Slc38a3, Slc39a11, Slc44a5, Slc4a10, Slc6a11, Slc6a19, Slco1a1, Slco2a1, Slit3, Smad3, Smad7, Smarcal1, Smug1, Smyd2, Snx19, Snx31, Son, Sorcs3, Sord, Sox5, Spag6, Spata17, Speg, Spmap2, Spmap2l, Spopfm2l2, Spred2, Spsb1, Sptbn5, Sptssb, Srcin1, Srrm3, Ssbp2, St6galnac1, St6galnac3, St6galnac5, Stab1, Stard13, Ston2, Stpg2, Stum, Svep1, Svil, Sycp2, Syn3, Synpo, T2, Tacr1, Tafa2, Tafa5, Tbc1d2, Tbcd, Tbx5, Tdpoz2l4, Tdpozl1, Tdrp, Tenm2, Tenm3, Tent5a, Tent5d, Tes, Tet2, Tgfbr3, Tgm2, Thbs4, Themis, Thsd4, Thsd7a, Timp2, Tmeff2, Tmem117, Tmem130, Tmem132c, Tmem181, Tmem192, Tmem201, Tmem232, Slc35d4, Tmem255a, Tmod1, Tmprss7, Tmsb15b2, Tnn, Tnni3k, Tnrc6a, Tnrc6c, Tns4, Top2a, Tox2, Tp53bp1, Tp63, Tp73, Tph2, Traf3, Trak1, Trappc9, Trat1, Trhde, Trim67, Trim71, Trnas-gcu, Trpc3, Trpm3, Trpv5, Tsc1, Tshz1, Tshz2, Tshz3, Tspan12, Ttbk1, Ttc12, Ttc7a, Ttc9, Ttll1, Ttn, Tut7, Txnrd3, Ubac2, Ube2e1 (PMID 35440735)
- Ube2e2, Ube2g1, Ube3b, Uckl1, Ulk4, Unc13b, Unc5a, Unc5c, Upf3a, Upk3bl1, Usp6nl, Vcan, Vdr, Vgll4, Vom1r86, Vom2r40, Vom2r-ps100, Vom2r-ps103, Vom2r-ps98, Vps13b, Vps13c, Vsig10, Vstm2a, Vsx2, Vtcn1, Vwa8, Wbp4, Wdfy4, Wdr25, Wdr27, Wdr87, Whr1, Whrn, Wipi2, Wnt3a, Wnt7b, Wwc3, Wwox, Xkr5, Xrcc4, Ypel2, Ythdc1, Zbtb46, Zc3h7b, Zer1, Zfand3, Zfp14, Zfp277, Zfp352, Zfp423, Zfp469, Zfp521, Zfp536, Zfp608, Zfp831, Zmat4, Znf658 (PMID 35440735)
- 4930438A08Rikl, Abca13, Abca14, Abca2, Abca7, Abcc8, Abcg1, Abhd11, Abhd2, Abi3bp, Ablim3, Acer2, Acyp2, Adam12, Adam18, Adam4, Adamts12, Adamts6, Adarb2, Adcy1, Adcy5, Adh7, Adtrp, Aff1, Agap1, Agbl1, Agmo, Akain1, Akt3, Aktip, Aldh1l1, Ank2, Ank3, Ankdd1a, Anks1b, Ano6, Ap1s3, Apba1, Apeh, Apoh, Apoo, App, Aqp9, Arap1, Areg, Arfgap3, Ark2c, Armc2, Arsk, Art3, Asic2, Asic4, Astn2, Atp13a4, Atp8b4, Atrnl1, Atxn1, Baiap2, Bcr, Bfsp2, Bsph1, Btnl4, Btnl8, C13h1orf21, C1qtnf2, C2cd5, Cacna1e, Cacna1f, Cacna2d3, Cacnb2, Cacnb4, Caln1, Camk1g, Capn2, Ca10, Carhsp1, Cartpt, Cfap263, Ccdc14, Ccdc158, Ccdc22, Ccdc57, Ccdc91, Ccnd1, Ccr4, Cd226, Cd9, Cdc40, Cdc6, Cdh13, Cdh4, Cdk14, Cdk18, Cdk5rap2, Cdyl2, Cenpn, Cep85l, Cep89, Cfap221, Cftr, Cga, Chac1, Chd3, Chit1, Chrdl2, Chst11, Chtop, Cit, Cldn10, Clybl, Cmtr1, Cndp1, Cntn6, Cntnap4, Cntnap5b, Cntrl, Cog5, Col14a1, Col6a4, Cox7b2, Cplane1, Cpped1, Cpq, Cps1, Cryzl1, Csmd1, Csrnp3, Cts8l1, Ctsq, Cwc22, Cwc25, Cxcr4, Cyp21a1-ps, Cyp26c1, Cyp2u1, Cyp39a1, Cyp3a18, Cyp4f1, Cyp8b1, Dach1, Ddx47, Ddx54, Defb20, Defb33, Defb52, Defb9, Degs1, Depdc1b, Dgkb, Dguok (PMID 28931070)
- Dio1, Dlgap1, Dlgap2, Dlx3, Dmxl2, Dnah17, Dnah2, Dnajc3, Dock1, Dock7, Dock9, Dpp10, Dpysl2, Dsc3, Dst, Dtna, Dusp16, Dync2h1, Ebag9, Ebf1, Ebf2, Edil3, Efcab11, Eif2ak4, Eif4e, Eif4g2, Eml6, Eno1l3, Entrep2, Epc2, Epha6, Epn2, Eps8, Eps8l1, Epsti1, Erg, Erich3, Esco2-ps2, Esrrg, Etl4, Evc, Exoc6, Exoc6b, Eya3, Eya4, Faf1, Fam20a, Fam3d, Farp1, Fasn, Fbn1, Fbn2, Fbxl17, Fer, Fer1l6, Fgd6, Fgf13, Fggy, Fhl2, Figla, Fli1, Flrt2, Fpgt, Fstl4, Fstl5, Fzd9, Gab2, Gabbr2, Gabrb1, Galnt18, Gas7, Gatb, Gatm, Gcsam, Ghr, Gin1, Gins2, Git2, Gmds, Gna14, Gnal, Golgb1, Golt1a, Gpc6, Gpr12, Gpr155, Gpr156, Gpr157, Gpr158, Grb14, Gria1, Grik1, Grin3b, Grk5, Qtman, Gtf2ird1, Gucy2c, Gys2, H2-q7-ps1, Habp4, Hal, Hecw1, Hgd, Hip1r, Hkdc1, Hlf, Hmga2, Hmgn3, Hnf4g, Hoga1, Hormad2, Hoxc10, Hoxc9, Hps5, Hrh2, Hsd17b2, Hspa12a, Htr2c, Htt, Hydin, Icos, Ido1, Ifna12l, Iftap, Il12rb2, Il15, Il15ra, Il34, Inpp4b, Inpp5a, Drc10, Iqsec3, Irx3, Itch, Itga9, Jarid2, Kalrn, Kat6b, Kcng4, Kcnh1, Kcnk1, Kcnk5, Kcnt2, Kctd3, Kctd6, Kdm5d, Khdrbs2, Kiaa1549, Kif16b, Kif1a (PMID 28931070)
- Klf5, Klhl1, Klhl29, Klhl32, Klhl6, Kpna5, Kpna7, Krt18, Krt40, Krtap3-2, Krtap3-3, Ksr2, L3mbtl4, Lama2, Lama5, Lamb3, Lamc1, Laptm4a, Large1, Ldb2, Ldlrad3, Ldlrad4, Leprot, Lhx4, Limch1, Lin28b, Lpar3, Lpp, Lrrc42, Lrrc55, Lrrc63, Lrrc7, Lrrc8a, Lrrc8c, Lrrtm4, Lsp1, Macir, Mageb18, Magi3, Man2b2, Manba, Map2k6, Mapk10, Mapk7, Mapkap1, Mat1a, Mbd3l1, Mbnl2, Mcph1, Mdm2, Meak7, Med6, Megf10, Megf11, Meis2, Mettl24, Mfap4, Mif, Mir196a2, Mir345, Mir3596a, Mir551b, Mir6327, Mlana, Mlip, Mllt10, Mn1, Mocos, Mphosph9, Mrfap1, Mrgpre, Mrgprx2, Mroh2b, Mrps28, Mtmr2, Mtss2, Mtus2, Muc16, Myef2, Myh15, Myo10, Myo5b, Myom1, Myom3, Mypn, Nckap1l, Ndufb9, Nedd4l, Negr1, Nell1, Nell2, Neurl1, Nfatc1, Nfic, Nipbl, Nkain3, Nlgn1, Nln, Nmnat2, Nmrk2, Npepps, Nphp4, Npr2, Nrxn3, Nsun2, Nsun7, Nt5e, Ntrk1, Ntrk2, Ntrk3, Nuak1, Nudt13, Nyap1, Obscn, Olfm2, Or10d5j, Or11l3, Or12d13, Or13n4b, Or14j1, Or1l4b, Or2ag19, Or2c1, Or4c112b, Or5ac19, Or6c216, Or6c3d, Or7a39, Or8k3, Osbpl1a, Otoa, Otog, Otogl, Oxr1, Padi1, Palm, Pam, Panx1, Pard3, Parp8, Patj, Pax2, Pccb, Pcdh11x, Pcdh15, Pcsk5, Pde10a, Pde11a, Pde3a, Pde7b (PMID 28931070)
- Pde8b, Penk, Pgm5, Phf8, Phlpp1, Phyhd1, Phyhipl, Pik3r4, Pilrb2, Pkhd1l1, Pla2r1, Plac8, Plcl1, Plg, Plxdc2, Plxnc1, Plxnd1, Pnliprp2, Poc1a, Poc1b, Poln, Polq, Potem, Pou2f2, Pou2f3, Ppargc1b, Ppip5k1, Ppm1e, Ppp2r2b, Prelp, Prex2, Prkag2, Prl3d1, Prl8a5, Prmt8, Prss12, Psapl1, Psmb8, Psmb9, Ptbp2, Ptchd4, Ptpn13, Ptpra, Ptprb, Ptprr, Ptprs, Pxdn, Pxk, Pyroxd2, Qpct, Rab30, Rab3c, Rab7b, Ralgdsl5, Rap1gap2, Rasa3, Rasgef1b, Rbfox2, Rbms3, Rcvrn, Rdh13, Reln, Retnlg, Rfc1, Rfx3, Rgs9, Rimbp2, Rims1, Rita1, Rmnd5a, Rn5-8s, Rnf112, Rnf8, Rnls, Rpgr, Rps2-ps1, Rps2-ps2, Rspo4, RT1-Ba, RT1-Bb, RT1-CE1, RT1-CE4, RT1-CE5, RT1-CE7, RT1-DMa, RT1-DOb, RT1-N2, RT1-S2, RT1-T24-1, Runx1, S100a1, S100a13, Samm50, Saxo1, Sbf2, Scara5, Scd2, Scn10a, Scn11a, Scrn3, Sdhaf1, Sdk1, Secisbp2, Sel1l3, Selenos, Serpinb13, Sertm1, Sfmbt1, Sgcd, Sgms1, Sh2d6, Shank1, Shc3, Sirpb3, Slc12a1, Slc12a8, Slc15a5, Slc16a10, Slc17a3, Slc1a5, Slc22a2, Slc22a5, Slc24a2, Slc25a29, Slc25a33, Slc28a3, Slc36a4, Slc41a3, Slc46a3, Slc4a4, Slc4a8, Slc6a6, Slc7a1, Slc7a11, Slc7a8, Slc8a1, Slc9a1, Slc9a9, SLCO1A2, Slitrk6, Slpi, Slx4ip, Smim24, Snrpa1, Snx29, Snx8, Sorcs2, Spata9, Spdye4, Spon1, Spopfm2l1 (PMID 28931070)
- Srgap1, Srl, Sstr2, Sstr3, St7, Stac, Stard6, Stat5a, Steap2, Strbp, Strc, Stx1a, Sult1c2, Supv3l1, Susd3, Susd4, Sval1, Sval2, Syne1, Syt1, Syt2, Syt6, Tap1, Tap2, Tbc1d1, Tbc1d16, Tbc1d22a, Tbc1d5, Tbc1d8, Tcf4, Tcim, Tdo2, Tecta, Ten1, Tenm4, Tgfa, Tgfbrap1, Tgm4, Thsd7b, Tinagl1, Tipinl1, Tln2, Tmeff1, Tmem132b, Tmem132d, Tmem163, Tmem185b, Tmem225, Tmem68, Tmprss11e, Tmtc3, Tnf, Tnfaip8l3, Tnfsf10, Tnik, Tprg1, Tpte2, Traf1, Trak2, Trim33, Trim58, Tspan15, Ttc29, Ttll11, Ttll6, Tyr, Uaca, Uba1y, Uggt1, Ugt1a2, Ugt2a3, Upb1, Upk1b, Ush2a, Ust, Uvrag, Veph1, Vnn3, Vom1r57, Vom1r61, Vom1r73, Vom2r38, Vom2r46, Vom2r49, Vom2r54, Vps45, Vwa3a, Vwa3b, Vwa5b1, Galnt17, Wdr7, Wdr95, Wnt1, Wnt10b, Wnt8a, Wwc1, Ybx3, Ywhae, Zc3h18, Zcchc4, Zfp37, Zfp385d, Zfp407, Zfp516, Zfp692, Zfp703, Zfp827, Zfp853, Zfyve28, Zfyve9, Zmiz1, Zscan5b (PMID 28931070)

Atrazine results in decreased expression of mRNA:
- A3galt2, Ablim1, Accs, Ackr3, Acss2, Actr1b, Adamts7, Adamts8, Adgra2, Adrb1, Afap1l1, Ahr, Aim2, Aipl1, Akap5, Akap6, Akr7a3, Alk, Ank2, Ank3, Ankrd1, Ankrd29, Ankrd34a, Ano4, Anxa5, Anxa8, Apba1, Aqp1, Aqp8, Arap3, Arhgap26, Arhgap30, Arhgef6, Arnt2, Asah2, Asb15, Asl, Asns, Atcay, Atf3, Atp7b, Atp8a2, Atrn, Avil, Bag2, Bco2, Birc3, Bmal1, Bpifb4, Brinp1, C10h16orf90, C1h16orf54, C1qtnf1, C1qtnf5, Cables1, Cacna1i, Cacna1s, Cacnb1, Cage1, Calhm5, Camk1g, Camk2b, Camkmt, Capg, Capn3, Capn6, Ca12, Card9, Carns1, Casq1, Cavin4, Cfap184, Ccl2, Ccn4, Ccr7, Ccser2, Cd180, Cd200, Cd28, Cd37, Cd38, Cdc42ep3, Cdh16, Cdh3, Cdkl3, Celf2, Celf3, Celsr3, Cenpb, Cfap157, Chac1, Chd2, Chrdl2, Chrnb1, Ciart, Ciita, Cldn6, Clec2d, Clec3b, Clu, Cnp, Cntnap2, Cobll1, Col12a1, Col18a1, Col1a1, Col3a1, Col6a3, Col8a1, Comtd1, Cox4i2, Cpa2, Cryab, Cspg4b, Csrp3, Ctf1, Ctrb1, Ctxn3, Cyld, Cyp11a1, Cyp1a1, Cyp26a1, Dapk3, Ddah1, Ddit4l, Depp1, Deptor, Des, Dgkg, Dhx58, Dmpk, Dnajc22, Dock4, Dok5, Duox1, Dusp4, Dyrk3, Ecscr, Ednra, Ehbp1l1, Eno3, Enpp1, Erbb3, Esrrg, Etv4, Evi2a, Exoc3l1, F2rl1, F2rl2, Fads3 (PMID 36841081)
- Faim2, Fam114a1l1, Fam131c, Fat4, Fbln2, Fer1l5, Fermt1, Fgd3, Fgd4, Fgf1, Fhod3, Fibin, Flnc, Flot1, Fmn1, Fst, Fstl3, Fyb1, Gadd45b, Garin1b, Gask1b, Gata3, Gdnf, Gfap, Gfod1, Gmfg, Gnat1, Gng7, Gng8, Gper1, Gpnmb, Gpr15lg, Gpsm3, Gpx8, Grin2a, Hdac9, Hells, Hgfac, Hhatl, Hint3, Hoxb2, Hpcal1, Hpdl, Hprt1, Hrc, Hrct1, Hrh1, Hs3st3b1, Hsd11b1, Hsd17b7, Hspa12b, Hspg2, Ier3, Ifitm2, Igfbp5, Ikzf2, Il18rap, Il1rl1, Il33, Inhba, Ino80b, Inpp5a, Insc, Insig1, Ip6k3, Irs1, Itga2, Itga4, Jmjd7, Jph2, Jup, Kalrn, Kank4, Kif1a, Klf1, Klhl30, Klhl40, Krt7, L1cam, Lama3, Ldhd, Limch1, Loxl3, Loxl4, Lpin3, Lpp, Lrit1, Lrrc32, Lrrfip1, Lrrk1, Lss, Mafa, Maff, Magix, Map1b, Map3k7cl, Mapk6, Marchf3, Masp1, Mast4, Mbnl2, Mesp2, Mettl26, Mfsd2a, Mgst3, Mical2, Mid2, Miip, Mir10a, Mir125b1, Mir130a, Mir140, Mir146a, Mir15b, Mir181d, Mir184, Mir193, Mir195, Mir199a2, Mir214, Mir323, Mir33, Mir331, Mir3559, Mir3580, Mir3594, Mir374b, Mir434, Mir449a, Mir466b-1, Mir466b-2, Mir466b-4, Mir466c, Mir532, Mir582, Mir6319-1, Mir6325, Mir672, Mir674, Mir743a, Mir743b, Mir760, Mir881, Mir883, Mirlet7a-2, Mmrn2, Morc4, Mpped2, Mpz, Mrgprf (PMID 36841081)
- Msln, Mvd, Mx2, Mxra8, Myadm, Mybphl, Mycl, Myh14, Myo10, Myo7a, Myof, Myrf, Nbeal1, Nccrp1, Ncf1, Ndrg2, Neb, Neurl2, Nfatc2, Ngf, Ngfr, Nhsl3, Ninj2, Nkd2, Nlrp3, Nmnat2, Nos3, Nppb, Npr3, Nr4a3, Nradd, Nsdhl, Nt5dc2, Nt5e, Ntn3, Ntn4, Nuak1, Nudt18, Obscn, Odad1, Olah, Olfm1, Olfml3, Olr1, Pacsin1, Pak1, Pak3, Pank1, Parp3, Pcdh20, Pcif1, Pcolce, Pcsk2, Pde2a, Pdgfa, Pdgfb, Pdgfrb, Pdlim2, Pdzd2, Pdzrn3, Pea15, Phospho1, Phyhd1, Pianp, Pkp1, Pla1a, Pla2g3, Pla2g5, Plce1, Plekhb1, Plekhg4, Plpbp, Pltp, Pmel, Pmepa1, Podnl1, Polm, Polr2i, Postn, Pou2f2, Ppfia3, Prdm16, Prepl, Prkaa2, Prkar1b, Prkcb, Prkg2, Proser2, Prrg4, Prss32, Prss46, Prss56, Pth1r, Ptpn6, Ptprn, Pycr1, Rab32, Rad51b, Rapgef4, Raph1, Rapsn, Rarb, Rbm20, Rbpjl, Rftn2, Rfx4, Rgs16, Rgs17, Rgs2, Rgs22, Rgs3, Rgs8, Rnd1, Rnf128, Rnf151, Robo1, RT1-CE15, Rtn2, Rubcnl, Sat1, Scd, Scn1a, Scn5a, Scx, Sec1, Selenom, Sema3b, Sema4g, Sema7a, Septin1, Serp2, Serpinb1a, Serpine1, Serpinf1, Sgca, Sgcg, Sh2d3c, Sh3bp4, Shmt1, Sipa1, Slc12a2, Slc12a7, Slc17a7, Slc1a1, Slc25a1, Slc25a48, Slc29a4, Slc35f1, Slc36a2, Slc39a10 (PMID 36841081)
- Slc3a1, Slc52a3, Slc6a12, Slc6a6, Slc6a9, Smpd3, Sntb1, Sorbs1, Sox8, Spag1, Sparc, Spata24, Speg, Spmip7, Spsb2, Srgap3, Srpx2, Stab1, Stambpl1, Stmn4, Sult6b2, Surf1, Susd1, Syt13, Tcp11l1, Tgfb2, Tgm2, Thbs1, Thbs2, Tie1, Timp3, Tkfc, Tlr5, Tm7sf2, Tmc7, Tmcc3, Tmem81, Tmprss11f, Tnfaip6, Tnfsf15, Tnik, Tnnc2, Tns1, Tor4a, Tph1, Tppp3, Trabd2b, Traf1, Trib1, Tshr, Ttc22, Tuba4a, Tubb2b, Tubb3, Uap1l1, Ucn2, Unc5c, Vash2, Vcam1, Vdr, Vgf, Wasf3, Wfdc1, Xirp1, Zbtb37, Zfp772, Zfp949 (PMID 36841081)
- Mir103a2, Mir107, Mir122, Mir125a, Mir125b1, Mir128-1, Mir129-1, Mir129-2, Mir137, Mir139, Mir141, Mir143, Mir145, Mir150, Mir153, Mir155, Mir181b1, Mir181c, Mir191, Mir193b, Mir205, Mir212, Mir23a, Mir24-2, Mir28, Mir29a, Mir29b2, Mir31, Mir322, Mir329, Mir330, Mir340, Mir342, Mir351, Mir3561, Mir361, Mir369, Mir377, Mir383, Mir409, Mir425, Mir450a1, Mir450b-1, Mir451a, Mir452, Mir497, Mir503, Mir542, Mir6216, Mir671, Mir673, Mir7-1, Mir874, Mir92a1, Mirlet7a1, Mirlet7b, Mirlet7c-2, Mirlet7f2 (PMID 31185338)
- Atp5f1a, Atp5po, mt-Atp8, mt-Co2, mt-Co3, Cox7b, Cycs, mt-Nd2, mt-Nd4, mt-Nd5, Ndufa6, Ndufb9, Sdhc, Sirt1, Sirt3, Tfam, Uqcrb, Uqcrc1 (PMID 27114639)
- Cyp17a1, Lhcgr, Nr5a1, Pde4b, Scarb1, Star, Tspo (PMID 19541795)
- Bdnf, Drd1, Egr1, Fos, Prkaca (PMID 30065202)
- Dlg4, Grin2b, Mapk8, Pik3cg, Wnt5a (PMID 31187311)
- Bcl2, Hdac6, Parl, Sqstm1 (PMID 30084861)
- Creb1, Map2k1, Mapk1, Mapk3 (PMID 30580161)
- Esr1, Esr2, Gusb, Hsd17b2 (PMID 22285353)
- Heph, Mir221, Mir665, Slc40a1 (PMID 34030342)
- Slc6a3, Th, Txn1 (PMID 23123945)
- Cat, Tp53 (PMID 34663174)
- Cdkn1c, Sgsm1 (PMID 26331294)
- Cyp19a1, Egfr (PMID 14962502)
- Nr4a2, Slc18a2 (PMID 24552878)
- Sod1, Sod2 (PMID 23070809)
- Akr1c3 (PMID 21427058)
- Bcl2l1 (PMID 26075868)
- Ccnd2 (PMID 26923738)
- Gh1 (PMID 20529762)
- Keap1 (PMID 34624533)
- Kitlg (PMID 22372587)

Atrazine results in increased expression of mRNA:
- 6430548M08Rikl, Aamdc, Abcc10, Abhd14a, Acad11, Adat2, Agrp, Akr1b10, Aldh1a3, Amt, Aox1, Ap5z1, Apbb3, Apln, Armc2, Arrdc3, Atg14, Atg16l2, Atoh8, mt-Atp8, B4galt4, Bckdha, C1ql3, Carmil2, Ccdc157, Cenpv, Ces1a, Cfap53, Cited1, Clec2g, Clip3, Cnnm3, Col11a2, Col20a1, Cpe, Cyb561, Cyb561d1, Cyp2s1, Cyp4f1, Dctn3l1, Dhrs3, Disp2, Dlec1, Dlgap1, Dll1, Dnajc12, Dock2, Dtx3l, Dyrk1b, Ece1, Ecrg4, Edil3, Eeig2, Efhd1, Egr1, Egr2, Egr3, Elmo3, Esyt3, Fam222a, Fam50a, Fcgbp, Fgf2, Fgf7, Fgfr1, Foxs1, Frat2, Frg1-ps1, Garin5a, Drc4, Gcgr, Ggt1, Gls2, Gns, Gpcpd1, Gpx7, Gramd4, Gsta1, Gstm5, H1f10, H3f3b, H4c8, Hapln3, Hmgb2l1, Hmgb2l2, Hmgn2, Hnrnph3, Hoxb6, Hps1, Hspa1l, Id1, Id2, Id3, Ifi44, Ifnar1, Ifngr2, Iqsec3, Isg20, Itgb3, Ivd, Jag2, Jam2, Junb, Kcnj14, Kcnrg, Kctd21, Kdsr, Kndc1, Laptm5, Lpcat1, Lrrc24, Lrrc4, Lrrc51, Lrrc8e, Map3k13, Mapk7, Mff, Mipol1, Mir122, Mir128-1, Mir1843b, Mir186, Mir190b, Mir192, Mir194-2, Mir1949, Mir1956, Mir206, Mir215, Mir218-1, Mir293, Mir296, Mir298, Mir299b, Mir29c, Mir3065, Mir3074, Mir320a, Mir344b-1, Mir3583, Mir375, Mir702, Mir708, Mir879, Mir880, Mirlet7c-2, Morn1, Mpv17, Mt1a, Mt1-ps3 (PMID 36841081)
- Mt2, Mtrfr, mt-Rnr2, Mvp, Mxd1, Myh11, Myl4, N4bp2l1, Nadk2, Ncbp2, Nfs1, Nkx2-2, Nlgn3, Nlrx1, Nme3, Nqo1, Nr4a2, Nrip1, Oga, P2rx1, P2rx4, Pbx4, Pdcd4, Pde4b, Pde7b, Pdzd7, Pgam2, Phkg1, Pik3ip1, Plcb2, Plpp7, Pnisr, Polr2h, Polr3gl, Ppm1h, Proca1, Prrt1, Psen2, Ptn, Pzp2, Rab36, Rad52, Ramp1, Rhobtb3, Rilp, Rnf145, Rpl38-ps8, Rtl5, S100a5, Samd9, Scarna15, Scarna3, Sdsl, Selenoh, Sfi1, Sidt2, Skida1, Slc18b1, Slc25a18, Slc25a22, Slc25a29, Slc27a1, Slc30a1, Slc7a11, Slc8a3, Slitrk6, Smad6, Snapc4, Snora58, Snord35b, Snx32, Spry4, Sptlc1, Srebf1, Stom, Styxl1, Sulf2, Susd5, Tbx2, Tbxa2r, Tcp11l2, Tgfa, Tlk1, Tmco4, Tmem50b, Tmem53, Tmem95, Tnn, Trappc6a, Tril, Trim21, Trne, Trnl1, Trnp, Tspan15, Ttll13, Ttll9, Ulk1, Wbp11, Wfikkn1, Wnt5b, Zdhhc15, Zfp395, Zfp446, Zfp7, Zfp717, Zfp780b-ps1, Zfp788, Zfr2, Zswim5 (PMID 36841081)
- Bdnf, Mir1, Mir101a, Mir101-2, Mir106b, Mir126a, Mir1298, Mir1306, Mir140, Mir144, Mir15a, Mir17, Mir181a2, Mir182, Mir18a, Mir196a2, Mir19a, Mir1b, Mir201, Mir20a, Mir20b, Mir210, Mir217, Mir219a1, Mir301a, Mir3064, Mir34a, Mir34c, Mir3552, Mir3558, Mir3585, Mir411, Mir448, Mir449a, Mir449c, Mir500, Mir5132, Mir532, Mir582, Mir6321, Mir665, Mir764, Mir770, Mir872, Mir93, Mir96, Mirlet7i, Snca (PMID 31185338)
- mt-Atp6, mt-Co1, Cox5b, mt-Cytb, mt-Nd3, mt-Nd4l, mt-Nd6, Nrf1, Pck2, Ppargc1a, Ucp2 (PMID 27114639)
- Gsta3, Gstm1, Gstk1, Gstm2, Gstm3, Gsto1, Gsto2, Gstt1, Gstt2, Mgst1, Mgst2 (PMID 28882082)
- Gad1, Gls, Gria1, Grin1, Grm1, Slc17a6, Slc1a3, Slc32a1 (PMID 36071823)
- Ambra1, Atg12, Bnip3l, Herpud1, Pink1, Prkn, Tp53 (PMID 30084861)
- Acaca, Dgat2, Ern1, Pparg, Scd, Xbp1 (PMID 38056589)
- Esr1, Inha, Insl3, Lhcgr (PMID 23200735)
- Gata4, Nfkb1, Ptgs2, Shbg (PMID 22372587)
- Bax, Becn1, Casp9 (PMID 26075868)
- Casp3, Hmox1, Nfe2l2 (PMID 27102619)
- Cyp11a1, Hsd3b2, Scarb1 (PMID 21427058)
- Cyp17a1, Nr5a1, Star (PMID 20667998)
- Gja1, Gjb1, Gjb2 (PMID 22153302)
- Gpx1, Gsr, Gstp1 (PMID 23070809)
- Gstp1, Sod1, Sod2 (PMID 23132811)
- Ar, Sts (PMID 22285353)
- Esr2, Esrra (PMID 34600026)
- Maoa, Slc6a3 (PMID 28341570)
- Slc11a2, Tfrc (PMID 34030342)
- Cyp19a1 (PMID 22120136)
- Cyp1b1 (PMID 26923738)
- Hsd17b1 (PMID 23326527)
- Nr3c1 (PMID 24218149)
- Slc18a2 (PMID 23123945)
- Tnf (PMID 34994930)

Atrazine results in increased expression of protein:
- Ambra1, Atg12, Bnip3l, Hdac6, Herpud1, Pink1, Prkn, Tp53 (PMID 30084861)
- Acaca, Dgat2, Ern1, Hsp90b1, Hspa5, Pparg, Scd (PMID 38056589)
- Alb, Ar, Esr1, Esr2 (PMID 34600026)
- Bax, Becn1, Casp9 (PMID 26075868)
- Cyp11a1, Scarb1, Star (PMID 21427058)
- Slc11a2, Snca, Tfrc (PMID 34030342)
- Il1b, Tnf (PMID 34624533)
- Il4, Il5 (PMID 34090108)
- Casp3 (PMID 24863870)
- Cyp17a1 (PMID 20667998)
- Fshb (PMID 22285353)
- Gfap (PMID 36282381)
- Nos2 (PMID 36181348)
- Prl (PMID 11071396)
- Rela (PMID 23070809)

Atrazine results in decreased expression of protein:
- Bdnf, Drd1, Egr1, Prkaca (PMID 30065202)
- Dlg4, Fos, Grin2b, Wnt5a (PMID 31187311)
- Bcl2, Parl, Sqstm1 (PMID 30084861)
- Ifng, Il6, Tnf (PMID 34090108)
- Nr4a2, Slc18a2, Slc6a3 (PMID 24863964)
- Dbh, Th (PMID 14550852)
- Heph, Slc40a1 (PMID 34030342)
- Bcl2l1 (PMID 26075868)
- Gfap (PMID 34994930)
- Hsd3b1 (PMID 20045047)
- Keap1 (PMID 34624533)
- Sod1 (PMID 38056589)

Atrazine affects the expression of mRNA:
- Mir146a, Mir221, Mir301b, Mir511, Mir99a (PMID 31185338)
- Cyp11a1, Star (PMID 22674924)
- mt-Nd1, Sdha (PMID 27114639)
- Bcl2 (PMID 26075868)
- Hspa5 (PMID 38056589)
- Kiss1 (PMID 23847262)
- Map2k2 (PMID 30580161)
- Nfe2l2 (PMID 34624533)
- UGT2B17 (PMID 22285353)

Atrazine affects the expression of:
- Bax, Bcl2, Casp3, Casp9, Fos, Jun, Ptgs2, Tp53 (PMID 21726175)

Atrazine results in increased activity of protein:
- Mapk1, Mapk3 (PMID 23583632)
- Casp3 (PMID 21726175)
- Cat (PMID 20136348)
- Cyp19a1 (PMID 21126571)
- Cyp1a2 (PMID 9711812)
